Equation: cyanidin 3-O-beta-D-glucoside + 1-O-(trans-sinapoyl)-beta-D-glucose = cyanidin 3,5-di-O-beta-D-glucoside + (E)-sinapate
Left side:
- cyanidin 3-O-beta-D-glucoside [cyanidin 3-O-β-D-glucoside(1−)]: CHEBI:77857; formula C21H19O11, charge -1; SMILES [O-]c1cc([O-])c2cc(O[C@@H]3O[C@H](CO)[C@@H](O)[C@H](O)[C@H]3O)c(-c3ccc(O)c(O)c3)[o+]c2c1
- 1-O-(trans-sinapoyl)-beta-D-glucose [1-O-sinapoyl-β-D-glucose]: CHEBI:16546; formula C17H22O10, charge 0; SMILES COc1cc(/C=C/C(=O)O[C@@H]2O[C@H](CO)[C@@H](O)[C@H](O)[C@H]2O)cc(OC)c1O
Right side:
- cyanidin 3,5-di-O-beta-D-glucoside [cyanin betaine]: CHEBI:71511; formula C27H30O16, charge 0; SMILES [O-]c1cc(O[C@@H]2O[C@H](CO)[C@@H](O)[C@H](O)[C@H]2O)c2cc(O[C@@H]3O[C@H](CO)[C@@H](O)[C@H](O)[C@H]3O)c(-c3ccc(O)c(O)c3)[o+]c2c1
- (E)-sinapate [trans-sinapate]: CHEBI:30023; formula C11H11O5, charge -1; SMILES COc1cc(/C=C/C(=O)[O-])cc(OC)c1O
Reaction SMILES (left to right): [O-]C1=CC([O-])=C2C=C(O[C@@H]3O[C@H](CO)[C@@H](O)[C@H](O)[C@H]3O)C(C3=CC=C(O)C(O)=C3)=[O+]C2=C1.COC1=CC(/C=C/C(=O)O[C@@H]2O[C@H](CO)[C@@H](O)[C@H](O)[C@H]2O)=CC(OC)=C1O>>[O-]C1=CC(O[C@@H]2O[C@H](CO)[C@@H](O)[C@H](O)[C@H]2O)=C2C=C(O[C@@H]3O[C@H](CO)[C@@H](O)[C@H](O)[C@H]3O)C(C3=CC(O)=C(O)C=C3)=[O+]C2=C1.COC1=CC(/C=C/C(=O)[O-])=CC(OC)=C1O
Status: approved, chemically balanced.

Enzymes curated in Swiss-Prot (1 proteins, 1 organisms):
- Dianthus caryophyllus (Carnation) (Clove pink): AA5GT (E3W9M2; experimental; PMID:20971893)

Literature: PMID:20971893, PMID:22048706

Enzyme classification: EC 2.4.1.299, cyanidin 3-O-glucoside 5-O-glucosyltransferase (acyl-glucose)
Gene Ontology function: GO:0102506 cyanidin 3-O-glucoside 5-O-glucosyltransferase (acyl-glucose) activity
Cross-references: MetaCyc RXN-13967; KEGG R10261
Rhea entry RHEA:35427.
